MNXR96606: Choline phosphotransferase (C18:2, C18:1)

Reaction: CDP-choline + Diacylglycerol (homo sapiens, C18:2, C18:1) = CMP + Phosphatidylcholine (homo sapiens, C18:2, C18:1)
Not balanced or not checked.

The same reaction in each source database:
- BiGG CEPTC_18_2_18_1 (Choline phosphotransferase (C18:2, C18:1)): CMP C9H12N3O8P + H+ + Phosphatidylcholine (homo sapiens, C18:2, C18:1) = CDPcholine C14H25N4O11P2 + Diacylglycerol (homo sapiens, C18:2, C18:1)
